SENP7 (Homo sapiens): relations recorded in Comparative Toxicogenomics Database
Gene-to-gene relations here were derived automatically, often by joining two papers through a shared chemical. They need not mean that one gene acts on the other.

SENP7 has its expression controlled by NOG [PMID 27188386].
SENP7 is affected by (-)-epigallocatechin 3-gallate [PMID 22079256]; 17beta-estradiol [PMID 22574217]; FR900359 [PMID 37730182]; N(alpha)-methyl-L-tryptophan [PMID 31054353]; Resveratrol [PMID 23557933]; Zinc deficiency [PMID 22171008]; acrylamide [PMID 32763439]; aflatoxin B1 [PMID 22100608]; aflatoxin M1 [PMID 30928695]; aristolochic acid A [PMID 33212167]; benzo[a]pyrene [PMID 20106945, 21632981, 21714911, 26238291, 27901495]; chromium(6+) [PMID 27793765]; cisplatin [PMID 27392435]; clorgyline [PMID 19691856]; dicrotophos [PMID 28302478]; dorsomorphin [PMID 27188386]; doxorubicin [PMID 29803840]; entinostat [PMID 26272509, 27188386]; folic acid [PMID 21867686]; methyl methanesulfonate [PMID 23649840]; methylmercury chloride [PMID 28001369]; paracetamol [PMID 29067470, 33387578]; pentanal [PMID 26079696]; perfluorooctane-1-sulfonic acid [PMID 27153767]; potassium chromate [PMID 22079256].
SENP7 is affected by quercetin [PMID 21632981]; silicon dioxide [PMID 34973136]; sodium arsenite [PMID 28595984, 34032870]; sunitinib [PMID 31533062]; thimerosal [PMID 27188386]; valproic acid [PMID 23179753, 27188386].